Heparanase-mediated activation of ERK
Heparanase Enhances the Insulin Receptor Signaling Pathway to Activate Extracellular Signal-regulated Kinase in Multiple Myeloma. Anurag Purushothaman, et al. J Biol Chem. 2012 Nov 30;287(49):41288-41296. PMC3510827, FIGURE 7

Proposed mechanism of heparanase-mediated activation of ERK. Step 1, elevation of heparanase (HPSE) expression in multiple myeloma cells triggers the phosphorylation/kinase activity of IR and PKC activity. Step 2, elevated PKC activity up-regulates IRS-1 expression. Step 3, high levels of IRS-1 and high IR tyrosine kinase activity up-regulates the phosphorylated levels of IRS-1. Step 4, high levels of phospho-IRS-1 up-regulate ERK activation.

Possible Homo sapiens genes, matched automatically to the figure's text: PRKCH, PRKCG, PRKCE, PRKCQ, PRKCD, PRKCB, PRKCI, IRS1, PRKCA, PRKCZ, HPSE, PRKD3, MAPK3, MAPK1
